Pathway figure: Prx II knock-down HaCaT cells are sensitive to H2O2 stimulation
Paper: Depletion of peroxiredoxin II promotes keratinocyte apoptosis and alleviates psoriatic skin lesions via the PI3K/AKT/GSK3β signaling axis. Ying-Hao Han, et al. Cell Death Discov. 2023;9:263. PMC10374606, F8
Text mining of the figure suggests these Homo sapiens genes: PRX, GSK3B, APAF1

Caption: This effect exerted was found to be mediated by the subsequent activation of the PI3K/Akt/GSK3β signaling pathway, followed by the activation of IP3R in the endoplasmic reticulum that resulted in the elevation of intracytoplasmic Ca2+, which finally culminated in mitochondria-dependent apoptosis.
